# (Xyl)1 (Ser)1
KEGG glycan G00154

Properties
  Mass: 132.1 (Ser)
  Composition: (Xyl)1 (Ser)1

Pathways
  Glycosaminoglycan biosynthesis - chondroitin sulfate / dermatan sulfate (map00532)
  Glycosaminoglycan biosynthesis - heparan sulfate / heparin (map00534)
  Metabolic pathways (map01100)

Modules
  Glycosaminoglycan biosynthesis, linkage tetrasaccharide (M00057)

Comment
  Same as: C02399
